6-methyladenine
Rattus norvegicus, Comparative Toxicogenomics Database, MeSH C000730567

Effects on cell and tissue processes:
- [paclobutrazol affects adenine metabolic process] which results in decreased abundance of 6-methyladenine, in Urine (PMID 35298131)
